Olfr474 (MGI:MGI:3030308)
Organism: Mus musculus
Type: Gene Ontology causal activity model

Annotated activities:
- Or5p54 acts causally upstream of or within sensory perception of smell [PMID 14611657]
- Or5p54 acts causally upstream of or within G protein-coupled receptor signaling pathway [PMID 14611657]
- Or5p54 has olfactory receptor activity [PMID 14611657]
Other statements:
- Or5p54 (located in membrane) [PMID 14611657]